Reaction: dCTP [side 1] + ADP [side 2] = dCTP [side 2] + ADP [side 1]
Mass and charge balanced. Transport between compartments.
Compounds:
- dCTP (MNXM360; chebi:61481), C9H12N3O13P3, charge -4, SMILES NC1=NC(=O)N([C@H]2C[C@H](O)[C@@H](COP(=O)([O-])OP(=O)([O-])OP(=O)([O-])[O-])O2)C=C1
- ADP (MNXM40333; chebi:456216), C10H12N5O10P2, charge -3, SMILES NC1=NC=NC2=C1N=CN2[C@@H]1O[C@H](COP(=O)([O-])OP(=O)([O-])[O-])[C@@H](O)[C@H]1O

The same reaction in each source database:
- BiGG: ADP C10H12N5O10P2 [cytosol] + DCTP C9H12N3O13P3 [mitochondrion] = DCTP C9H12N3O13P3 [cytosol] + ADP C10H12N5O10P2 [mitochondrion]
- ModelSEED: ADP [inside] + dCTP [outside] = ADP [outside] + dCTP [inside]
- VMH: ADP [mitochondrion] + dCTP [cytosol] => ADP [cytosol] + dCTP [mitochondrion]

Names: DCTP transport via ADP antiport; JM_Cre_763; JM_Cre_765

Source identifiers: BiGG DNDPt55m, ModelSEED rxn34173, ModelSEED rxn34174, VMH DNDPt55m
MetaNetX MNXR97668
